Regulon: NrtR regulon
Species: Hahella chejuensis KCTC 2396
Database: RegPrecise 3
Biological process: NAD biosynthesis
Effector: Adenosine diphosphate ribose
Regulator family: NrtR
Regulator locus tag: HCH_06996
Regulog: NrtR - Oceanospirillales/Alteromonadales
Regulator type: Transcription factor
Regulation mode: repressor
Size: 7 genes in 4 operons
Method: comparative genomics reconstruction; positions are relative to the first gene's start codon

Regulated operons:
Operon nrtR
  Site: TTAGTGGCCTAATGCCACTAA at -41 (score 6)
  nrtR (HCH_06996): Nudix-related transcriptional regulator NrtR
Operon pnuC-nadR
  Site: TTAGTGGCATTAGGCCACTAA at -103 (score 6.2)
  pnuC (HCH_06995): Ribosyl nicotinamide transporter, PnuC-like
  nadR (HCH_06994): Nicotinamide-nucleotide adenylyltransferase, NadR family (EC 2.7.7.1) / Ribosylnicotinamide kinase (EC 2.7.1.22)
Operon nadM-nadV
  Site: TTAGTGTCATTATGCCACTAT at -126 (score 6)
  nadM (HCH_06993): Nicotinamide-nucleotide adenylyltransferase, NadM family (EC 2.7.7.1) / ADP-ribose pyrophosphatase (EC 3.6.1.13)
  nadV (HCH_06992): Nicotinamide phosphoribosyltransferase (EC 2.4.2.12)
Operon nrtX-nrtY
  Site: TTGGTGGCTTTGAGCCACTAT at -46 (score 5.6)
  nrtX (HCH_04328): NrtR-regulated hypothetical OrfX, Band 7 protein domain
  nrtY (HCH_04327): NrtR-regulated hypothetical OrfY, PpnK-type ATP-NAD kinase domain
